Organism: Pyrococcus furiosus (strain ATCC 43587 / DSM 3638 / JCM 8422 / Vc1)

Sub-pathway: riboflavin from 2-hydroxy-3-oxobutyl phosphate and 5-amino-6-(D-ribitylamino)uracil
Step 1 of 2: 6,7-dimethyl-8-ribityllumazine synthase, gene ribH (PF0063), UniProt Q8U4L8, EC 2.5.1.78
  (2S)-2-hydroxy-3-oxobutyl phosphate + 5-amino-6-(D-ribitylamino)uracil = 6,7-dimethyl-8-(1-D-ribityl)lumazine + phosphate + 2 H2O + H(+) [RHEA:26152]
  Function: Catalyzes the formation of 6,7-dimethyl-8-ribityllumazine by condensation of 5-amino-6-(D-ribitylamino)uracil with 3,4-dihydroxy-2-butanone 4-phosphate. This is the penultimate step in the biosynthesis of riboflavin.
  Evidence for the pathway: by sequence model

Pathway: riboflavin biosynthesis (cofactor biosynthesis) in Pyrococcus furiosus (strain ATCC 43587 / DSM 3638 / JCM 8422 / Vc1).
